Automatic matches of the figure's words to Homo sapiens gene names (unchecked): ARNT, HIF1A, PIM2

Caption: . Schematic diagram of the proposed hypoxia-induced PIM2 signaling pathway.
Paper: A Regulatory Feedback Loop between HIF-1α and PIM2 in HepG2 Cells. Zhenhai Yu, et al. PLoS One. 2014;9(2):e88301. PMC3914973, F6
Pathway figure: A Regulatory Feedback Loop between HIF-1A and PIM2 in HepG2 Cells
